EGH1 (SGD:S000001446)
Organism: Saccharomyces cerevisiae S288C
Type: Gene Ontology causal activity model

Annotated activities:
- EGH1 acts in ergosteryl 3-beta-D-glucoside catabolic process [PMID 26116408]
- EGH1 has steryl-beta-glucosidase activity [PMID 26116408]
Other statements:
- EGH1 (located in cytoplasm) [PMID 14562095]
- EGH1 (located in cytosol) [PMID 26116408]
- EGH1 (located in fungal-type vacuole membrane) [PMID 26928762]